TET3 (tet methylcytosine dioxygenase 3)
Homo sapiens, PhosphoSitePlus regulatory sites

Protein type: EC 1.14.11.n2; Oxidoreductase
UniProt: O43151

Modified sites with a known effect (1):
- K994 ubiquitylation: SMYFNGCkYARSKTP | domain Tet_JBP | function: intracellular localization; enzymatic activity, induced | PMID 25557551
